MNXR181401: alcohol dehydrogenase [NAD(P)+]

Reaction: neoisomenthol (MNXM12445) + NADP(+) (MNXM5) = H(+) (MNXM1) + (S)-(-)-citronellal (MNXM6560) + NADPH (MNXM738702)
Mass and charge balanced.
EC numbers: 1.1.1.71 (alcohol dehydrogenase [NAD(P)(+)])

The same reaction in each source database:
- ModelSEED rxn36067 (alcohol dehydrogenase [NAD(P)+]; ALCOHOL-DEHYDROGENASE-NADP+-RXN.c.metaexp.CPD-4945_CPD-7986_NADP_NADPH; alcohol dehydrogenase [NAD(P)]; alcohol:NAD(P)+ oxidoreductase; aldehyde reductase (NADPH/NADH); retinal reductase): NADP + (+)-neoisomenthol = NADPH + H+ + (S)-(-)-Citronellal
